Reaction: 2 PMF (MNXM01) [side 1] + decanedioate (MNXM730743) [side 1] = 2 PMF (MNXM01) [side 2] + decanedioate (MNXM730743) [side 2]
Mass and charge balanced. Transport between compartments.
Compounds:
- PMF (MNXM01; mnx:PMF), H, charge 1, SMILES [H+]
- decanedioate (MNXM730743; chebi:76283), C10H16O4, charge -2, SMILES O=C([O-])CCCCCCCCC(=O)[O-]

The same reaction in each source database:
- ModelSEED: 2 H+ [outside] + sebacate [outside] = 2 H+ [inside] + sebacate [inside]

Names: Sebacic acid transport via proton symport

Source identifiers: ModelSEED rxn12543
MetaNetX MNXR137065
